Mitochondrial electron transfer chain inhibition leading to kidney failure
Organism: Homo sapiens. WikiPathways WP5710.
Classified as: kidney failure pathway; kidney failure; T cell

Molecular Adverse Outcome Pathway for AOP 447, "Kidney failure induced by inhibition of mitochondrial electron transfer chain through apoptosis, inflammation and oxidative stress pathways". Key Event nodes and the relationships between them are from AOP-Wiki RDF 97191db (2026-08-01); the green pathway nodes are the molecular pathways mapped to each Key Event and approved in the molAOP Builder (snapshot 2026-08-13).

Steps of the pathway:
- KE105: Inhibition, Mitochondrial Electron Transport Chain Complexes -- [Electron transport chain: OXPHOS system in mitochondria]
- KE105: Inhibition, Mitochondrial Electron Transport Chain Complexes leads to KE1770: Decrease, Mitochondrial membrane potential
- KE1770: Decrease, Mitochondrial membrane potential -- [Electron transport chain: OXPHOS system in mitochondria]
- KE1770: Decrease, Mitochondrial membrane potential leads to KE177: Increase, Mitochondrial dysfunction
- KE177: Increase, Mitochondrial dysfunction -- [Electron transport chain: OXPHOS system in mitochondria]
- KE177: Increase, Mitochondrial dysfunction -- [Mitochondrial complex I assembly model OXPHOS system]
- KE177: Increase, Mitochondrial dysfunction -- [Mitochondrial beta-oxidation]
- KE177: Increase, Mitochondrial dysfunction -- [Mitochondrial carrier deficiency associated with shuttle disturbances]
- KE177: Increase, Mitochondrial dysfunction -- [Oxidative phosphorylation]
- KE177: Increase, Mitochondrial dysfunction -- [TCA cycle (aka Krebs or citric acid cycle)]
- KE177: Increase, Mitochondrial dysfunction leads to KE202: Inhibition, Nuclear factor kappa B (NF-kB)
- KE177: Increase, Mitochondrial dysfunction leads to KE1917: Altered gene expression, NRF2 dependent antioxidant pathway
- KE177: Increase, Mitochondrial dysfunction leads to KE1365: Increase, Apoptosis
- KE202: Inhibition, Nuclear factor kappa B (NF-kB) -- [TNF-alpha signaling]
- KE202: Inhibition, Nuclear factor kappa B (NF-kB) -- [Interleukin-1 induced activation of NF-kB]
- KE202: Inhibition, Nuclear factor kappa B (NF-kB) leads to KE1633: Increase in inflammation
- KE1633: Increase in inflammation -- [Inflammatory response pathway]
- KE1633: Increase in inflammation -- [Cytokines and inflammatory response]
- KE1633: Increase in inflammation leads to KE1097: Occurrence, renal proximal tubular necrosis
- KE1097: Occurrence, renal proximal tubular necrosis -- [Ferroptosis]
- KE1097: Occurrence, renal proximal tubular necrosis leads to KE814: Occurrence, Kidney toxicity
- KE814: Occurrence, Kidney toxicity leads to KE759: Increased, Kidney Failure
- KE1917: Altered gene expression, NRF2 dependent antioxidant pathway -- [Transcriptional activation by NRF2 in response to phytochemicals]
- KE1917: Altered gene expression, NRF2 dependent antioxidant pathway leads to KE1392: Increase, Oxidative Stress
- KE1917: Altered gene expression, NRF2 dependent antioxidant pathway leads to KE1815: Increase, Endoplasmic reticulum stress
- KE1392: Increase, Oxidative Stress -- [Oxidative damage response]
- KE1392: Increase, Oxidative Stress -- [Oxidative stress response]
- KE1392: Increase, Oxidative Stress -- [Molecular pathway for oxidative stress]
- KE1392: Increase, Oxidative Stress leads to KE1097: Occurrence, renal proximal tubular necrosis
- KE1815: Increase, Endoplasmic reticulum stress -- [Unfolded protein response]
- KE1815: Increase, Endoplasmic reticulum stress leads to KE1365: Increase, Apoptosis
- KE1365: Increase, Apoptosis -- [Apoptosis modulation and signaling]
- KE1365: Increase, Apoptosis -- [Apoptosis]
- KE1365: Increase, Apoptosis leads to KE1097: Occurrence, renal proximal tubular necrosis

Linked pathways: Electron transport chain: OXPHOS system in mitochondria; Transcriptional activation by NRF2 in response to phytochemicals; Ferroptosis; Unfolded protein response; Oxidative damage response; Interleukin-1 induced activation of NF-kB; Inflammatory response pathway; Mitochondrial carrier deficiency associated with shuttle disturbances; Apoptosis modulation and signaling; Apoptosis; Cytokines and inflammatory response; TCA cycle (aka Krebs or citric acid cycle); Molecular pathway for oxidative stress; Mitochondrial beta-oxidation; TNF-alpha signaling; Oxidative phosphorylation; Oxidative stress response; Mitochondrial complex I assembly model OXPHOS system
Notes on components:
- [Electron transport chain: OXPHOS system in mitochondria]: molAOP Builder mapping: high confidence, other connection; assessment relationship=bidirectional, basis=known, specificity=includes, coverage=keysteps; approved 2026-08-10T08:10:30.877493
- [Transcriptional activation by NRF2 in response to phytochemicals]: molAOP Builder mapping: high confidence, causative connection; assessment relationship=causative, basis=known, specificity=specific, coverage=keysteps; approved 2026-08-10T07:50:18.094850
- [Ferroptosis]: molAOP Builder mapping: high confidence, causative connection; assessment relationship=causative, basis=likely, specificity=includes, coverage=keysteps; approved 2026-07-29T17:45:01.594063
- [Unfolded protein response]: molAOP Builder mapping: high confidence, other connection; assessment relationship=None, basis=None, specificity=None, coverage=None; approved 2026-04-13T08:08:22.099238
- [Electron transport chain: OXPHOS system in mitochondria]: molAOP Builder mapping: high confidence, causative connection; assessment relationship=None, basis=None, specificity=None, coverage=None; approved 2026-03-01T12:25:21.759903
- [Oxidative damage response]: molAOP Builder mapping: high confidence, responsive connection; assessment relationship=responsive, basis=known, specificity=includes, coverage=minor; approved 2026-07-29T16:47:55.081287
- [Interleukin-1 induced activation of NF-kB]: molAOP Builder mapping: medium confidence, other connection; assessment relationship=bidirectional, basis=known, specificity=includes, coverage=minor; approved 2026-08-11T12:45:06.004097
- [Inflammatory response pathway]: molAOP Builder mapping: high confidence, responsive connection; assessment relationship=responsive, basis=known, specificity=specific, coverage=keysteps; approved 2026-07-29T16:18:14.598867
- [Mitochondrial carrier deficiency associated with shuttle disturbances]: molAOP Builder mapping: medium confidence, causative connection; assessment relationship=None, basis=None, specificity=None, coverage=None; approved 2026-03-01T12:25:08.715823
- [Apoptosis modulation and signaling]: molAOP Builder mapping: high confidence, responsive connection; assessment relationship=responsive, basis=known, specificity=includes, coverage=keysteps; approved 2026-08-10T10:40:54.781322
- [Apoptosis]: molAOP Builder mapping: high confidence, other connection; assessment relationship=None, basis=None, specificity=None, coverage=None; approved 2026-03-03T09:38:28.259004
- [Cytokines and inflammatory response]: molAOP Builder mapping: medium confidence, responsive connection; assessment relationship=responsive, basis=possible, specificity=includes, coverage=keysteps; approved 2026-07-29T16:18:11.092763
- [TCA cycle (aka Krebs or citric acid cycle)]: molAOP Builder mapping: medium confidence, undefined connection; assessment relationship=None, basis=None, specificity=None, coverage=None; approved 2026-05-11T18:32:08.534730
- [Molecular pathway for oxidative stress]: molAOP Builder mapping: high confidence, other connection; assessment relationship=None, basis=None, specificity=None, coverage=None; approved 2026-03-03T08:48:52.213466
- [Mitochondrial beta-oxidation]: molAOP Builder mapping: medium confidence, undefined connection; assessment relationship=None, basis=None, specificity=None, coverage=None; approved 2026-05-11T18:35:50.387531
- [TNF-alpha signaling]: molAOP Builder mapping: high confidence, other connection; assessment relationship=bidirectional, basis=known, specificity=includes, coverage=keysteps; approved 2026-08-11T12:47:01.110088
- [Oxidative phosphorylation]: molAOP Builder mapping: high confidence, other connection; assessment relationship=None, basis=None, specificity=None, coverage=None; approved 2026-07-23T09:05:45.158003
- [Oxidative stress response]: molAOP Builder mapping: high confidence, responsive connection; assessment relationship=None, basis=None, specificity=None, coverage=None; approved 2026-03-03T11:59:04.831564
- [Electron transport chain: OXPHOS system in mitochondria]: molAOP Builder mapping: high confidence, other connection; assessment relationship=bidirectional, basis=known, specificity=includes, coverage=keysteps; approved 2026-07-29T16:51:24.932272
- [Mitochondrial complex I assembly model OXPHOS system]: molAOP Builder mapping: high confidence, responsive connection; assessment relationship=None, basis=None, specificity=None, coverage=None; approved 2026-07-29T17:45:03.200664
References:
- Martens M et al. (2022) Providing Adverse Outcome Pathways from the AOP-Wiki in a Semantic Web Format to Increase Usability and Accessibility of the Content Appl In Vitro Toxicol. PMID 35388368
- Martens M et al. (2018) Introducing WikiPathways as a Data-Source to Support Adverse Outcome Pathways for Regulatory Risk Assessment of Chemicals and Nanomaterials Front Genet. PMID 30622555